Type: synthetic organic, approved drug

Targets:
- ACKR3 [ACKR3] (agonist; pEC50 6.8; human; PMID 20956518, 19255243)
- CXCR4 [CXCR4] (antagonist; pIC50 6.2; human; PMID 16815309)
- CXCR4 [CXCR4] (antagonist; pKi 7.0; human; PMID 11923301)
- CXCR4 [CXCR4] (antagonist; pKi 6.7; human; PMID 30476826)

Ligand: plerixafor